Molecular Targeted Approaches in Mantle Cell lymphoma.
Molecular Targeted Approaches in Mantle Cell lymphoma. Marc A. Weniger, et al. Semin Hematol. ;48(3):214-226. PMC3143377, F2

PI3 kinases, heterodimers composed of p85 regulatory and p110 catalytic subunits, phosphorylate phosphatidylinositol-4,5-bisphosphate (PIP2) to phosphatidylinositol-3,4,5-trisphosphate (PIP3), which leads to recruitment and activation of AKT. AKT activation requires both phosphorylation at threonine 308(P*) and at serine 473(P**) in order to activate mTOR-containing complexes mTORC1 and mTORC2 and HDM2 or inhibit FOXO, GSK3β, and BAD. Several small molecules targeting the PI3K/AKT/mTOR pathway at different levels are currently in clinical testing.

Possible Homo sapiens genes, matched automatically to the figure's text: PTEN, GSK3B, BAD
Possible Mus musculus genes, matched automatically to the figure's text: Pten, Gsk3b, Bad
